Pentose phosphate pathway in Geobacillus thermodenitrificans (strain NG80-2)

Class: Carbohydrate degradation

Sub-pathway: D-glyceraldehyde 3-phosphate and beta-D-fructose 6-phosphate from D-ribose 5-phosphate and D-xylulose 5-phosphate (non-oxidative stage)
Step 2 of 3: Transaldolase, gene tal (GTNG_3330), UniProt A4ITL5, EC 2.2.1.2
  D-sedoheptulose 7-phosphate + D-glyceraldehyde 3-phosphate = D-erythrose 4-phosphate + beta-D-fructose 6-phosphate [RHEA:17053]
  Location: Cytoplasm
  Function: Transaldolase involved in the non-oxidative phase in the pentose phosphate pathway. Catalyzes the reversible conversion of sedoheptulose-7-phosphate and D-glyceraldehyde 3-phosphate into erythrose-4-phosphate and beta-D-fructose 6-phosphate. Transaldolase is important for the balance of metabolites in the pentose-phosphate pathway.
  Evidence for the pathway: by sequence model
